Ortholog: NACHT, LRR and PYD domains-containing protein 10
KEGG ortholog K22266
Symbol: NLRP10

[Functional classification]
KEGG Orthology (KO) > Brite Hierarchies > Protein families: genetic information processing > Membrane trafficking
KEGG Orthology (KO) > Brite Hierarchies > Protein families: signaling and cellular processes > Pattern recognition receptors
Membrane trafficking > Autophagy > Other autophagy associated proteins > Others
Pattern recognition receptors > Cytoplasmic pattern recognition receptors > NOD-like receptors

[Genes in model organisms]
Homo sapiens (human): NLRP10
Mus musculus (house mouse): Nlrp10
Rattus norvegicus (rat): Nlrp10

[References]
Tschopp J et al. NALPs: a novel protein family involved in inflammation. Nat Rev Mol Cell Biol 4:95-104 (2003) doi:10.1038/nrm1019
